Text mining of the figure suggests these Homo sapiens genes: GAL, LGALS4, CXCL9, UBQLN3

Caption: Control of the GAL genes by glucose in a gal80 background. In the presence of glucose, the Mig1 complex is active and decreases the rate of synthesis of GAL4 mRNA. The resulting low level of Gal4, together with the repressing effect of the Mig1 complex, leads to a very low level of expression of the GAL genes. For the Mig1 complex to exert its repressing activity, the Glc7 complex and elements in the glucose signalling pathway, such as Grr1 and Hxk2, are required. In the absence of glucose, the Snf1 complex is activated (see Fig. ) and is able to release repression by Mig1; this allows maximal expression of GAL4, and the elevated levels of Gal4, together with the lack of activity of Mig1, turn on completely the expression of the GAL genes.
Paper: Yeast Carbon Catabolite Repression. Juana M. Gancedo. Microbiol Mol Biol Rev. 1998 Jun;62(2):334-361. PMC98918, FIG. 4
Pathway figure: Control of the GAL genes by glucose in a gal80 background
